Candidate Homo sapiens genes, from OCR of the figure and alias matching: EEF1B2P2, BHLHE22, SLC35A2, UGT1A, UGT1A1, UGT1A2P, UGT1A3, UGT1A4, UGT1A5, UGT1A6, UGT1A7, UGT1A8, UGT1A9, UGT1A10, UGT1A11P, UGT1A12P, UGT1A13P, UGT2A1, UGT2A2, UGT2A3, UGT2B4, UGT2B7, UGT2B10, UGT2B11, UGT2B15, UGT2B17, UGT2B24P, UGT2B25P, UGT2B26P, UGT2B27P, UGT2B28, UGT2B29P, UGT3A1, UGT3A2, UGT8, COMT, FGFR3

Caption: Proposed metabolic pathway for the generation of detected (poly)phenolic metabolites derived from flavan-3-ols following the acute intake of purple WGB biscuits
Paper: Bioavailability and Metabolic Fate of (Poly)phenols from Hull-Less Purple Whole-Grain Barley in Humans. María-Engracia Cortijo-Alfonso, et al. Nutrients. 2025 Oct;17(19). PMC12526210, F4
Pathway figure: Bioavailability and Metabolic Fate of (Poly)phenols from Hull-Less Purple Whole-Grain Barley in Humans
